RDX: pathway-derived functional interactions
Reactome functional interaction network. Organism: Homo sapiens.

- RDX is acted on by [activation] OTOG, OTOGL, ROCK1, ROCK2, STRC.
- RDX is acted on by [expression control] BCL11A, E2F1, EP300, MEF2A, MEF2C, SP1, SPI1.
- RDX is functionally linked, without direction, to [same complex] CAPZA1, CAPZA2, CAPZB, CASK, CDH23, CIB2, CLIC5, EPB41L1, EPB41L3, EPS8, EPS8L2, ESPN, ESPNL, EZR, FSCN2, GRXCR1, GRXCR2, GSN, LHFPL5, MPP1, MSN, MYH9, MYO15A, MYO1C, MYO3A, MYO3B, MYO7A, PCDH15, PJVK, PLS1, RIPOR2, SPTAN1, SPTBN1, TMC1, TMC2, TMIE, TPRN, TRIOBP, TWF1, TWF2, USH1C, USH1G, WHRN, XIRP2.